Coq10b (MGI:MGI:1915126)
Organism: Mus musculus
Type: Gene Ontology causal activity model

Other statements:
- Coq10b (located in mitochondrion) [high throughput direct assay: PMID 18614015]